Peptidoglycan recycling in Escherichia coli O45:K1 (strain S88 / ExPEC)

Class: Cell wall biogenesis

Member: Anhydro-N-acetylmuramic acid kinase, gene anmK (ECS88_1688), UniProt B7M9Z4, EC 2.7.1.170
  1,6-anhydro-N-acetyl-beta-muramate + ATP + H2O = N-acetyl-D-muramate 6-phosphate + ADP + H(+) [RHEA:24952]
  Evidence for the pathway: by sequence model
Member: N-acetylmuramic acid 6-phosphate etherase, gene murQ (ECS88_2616), UniProt B7MHT0, EC 4.2.1.126
  N-acetyl-D-muramate 6-phosphate + H2O = N-acetyl-D-glucosamine 6-phosphate + (R)-lactate [RHEA:26410]
  Evidence for the pathway: by sequence model
Member: N-acetyl-D-glucosamine kinase, gene nagK (ECS88_1133), UniProt B7MJA6, EC 2.7.1.59
  N-acetyl-D-glucosamine + ATP = N-acetyl-D-glucosamine 6-phosphate + ADP + H(+) [RHEA:17417]
  Function: Catalyzes the phosphorylation of N-acetyl-D-glucosamine (GlcNAc) derived from cell-wall degradation, yielding GlcNAc-6-P.
  Evidence for the pathway: by sequence model
Member: Beta-hexosaminidase, gene nagZ (ECS88_1121), UniProt B7MJ94, EC 3.2.1.52
  Hydrolysis of terminal non-reducing N-acetyl-D-hexosamine residues in N-acetyl-beta-D-hexosaminides.
  Location: Cytoplasm
  Evidence for the pathway: by sequence model
